One subsystem of iPC815, a genome-scale metabolic model of Yersinia pestis CO92: 205 reactions and 16 genes (part 2 of 2).

104. 2-acyl-glycerophospho-ethanolamine acyltransferase (n-C18:0), EC 2.3.1.40
   2-Acyl-sn-glycero-3-phosphoethanolamine (n-C18:0) + ATP + Octadecanoate (n-C18:0) -> AMP + Phosphatidylethanolamine (dioctadecanoyl, n-C18:0) + Diphosphate  (cytosol)
   Genes: aas [YPO0793]

105. Lysophospholipase L2 (2-acylglycerophosphotidate, n-C18:1)
   2-octadec-11-enoyl-sn-glycerol 3-phosphate + H2O -> Glycerol 3-phosphate + 2 H+ + Octadecenoate (n-C18:1)  (cytosol)
   Genes: pldB [YPO3830]

106. 2-acyl-glycerophospho-glycerol acyltransferase (n-C18:1)
   2-Acyl-sn-glycero-3-phosphoglycerol (n-C18:1) + ATP + Octadecenoate (n-C18:1) -> AMP + Phosphatidylglycerol (dioctadec-11-enoyl, n-C18:1) + Diphosphate  (cytosol)
   Genes: aas [YPO0793]

107. 2-acyl-glycerophospho-ethanolamine acyltransferase (n-C18:1)
   2-Acyl-sn-glycero-3-phosphoethanolamine (n-C18:1) + ATP + Octadecenoate (n-C18:1) -> AMP + Phosphatidylethanolamine (dioctadec-11-enoyl, n-C18:1) + Diphosphate  (cytosol)
   Genes: aas [YPO0793]

108. Lysophospholipase L2 (2-acylglycerophosphoethanolamine, n-C12:0)
   2-Acyl-sn-glycero-3-phosphoethanolamine (n-C12:0) + H2O -> Dodecanoate (n-C12:0) + Sn-Glycero-3-phosphoethanolamine + H+  (cytosol)
   Genes: pldB [YPO3830]

109. Lysophospholipase L2 (2-acylglycerophosphoethanolamine, n-C14:0)
   2-Acyl-sn-glycero-3-phosphoethanolamine (n-C14:0) + H2O -> Sn-Glycero-3-phosphoethanolamine + H+ + Tetradecanoate (n-C14:0)  (cytosol)
   Genes: pldB [YPO3830]

110. Lysophospholipase L2 (2-acylglycerophosphoethanolamine, n-C14:1)
   2-Acyl-sn-glycero-3-phosphoethanolamine (n-C14:1) + H2O -> Sn-Glycero-3-phosphoethanolamine + H+ + Tetradecenoate (n-C14:1)  (cytosol)
   Genes: pldB [YPO3830]

111. Lysophospholipase L2 (2-acylglycerophosphoethanolamine, n-C16:0), EC 3.1.1.5
   2-Acyl-sn-glycero-3-phosphoethanolamine (n-C16:0) + H2O -> Sn-Glycero-3-phosphoethanolamine + H+ + Hexadecanoate (n-C16:0)  (cytosol)
   Genes: pldB [YPO3830]

112. Lysophospholipase L2 (2-acylglycerophosphoethanolamine, n-C16:1)
   2-Acyl-sn-glycero-3-phosphoethanolamine (n-C16:1) + H2O -> Sn-Glycero-3-phosphoethanolamine + H+ + Hexadecenoate (n-C16:1)  (cytosol)
   Genes: pldB [YPO3830]

113. Lysophospholipase L2 (2-acylglycerophosphoethanolamine, n-C18:0), EC 3.1.1.5
   2-Acyl-sn-glycero-3-phosphoethanolamine (n-C18:0) + H2O -> Sn-Glycero-3-phosphoethanolamine + H+ + Octadecanoate (n-C18:0)  (cytosol)
   Genes: pldB [YPO3830]

114. Lysophospholipase L2 (2-acylglycerophosphoethanolamine, n-C18:1)
   2-Acyl-sn-glycero-3-phosphoethanolamine (n-C18:1) + H2O -> Sn-Glycero-3-phosphoethanolamine + H+ + Octadecenoate (n-C18:1)  (cytosol)
   Genes: pldB [YPO3830]

115. Lysophospholipase L2 (2-acylglycerophosphoglycerol, n-C12:0)
   2-Acyl-sn-glycero-3-phosphoglycerol (n-C12:0) + H2O -> Dodecanoate (n-C12:0) + Glycerophosphoglycerol + H+  (cytosol)
   Genes: pldB [YPO3830]

116. Lysophospholipase L2 (2-acylglycerophosphoglycerol, n-C14:0)
   2-Acyl-sn-glycero-3-phosphoglycerol (n-C14:0) + H2O -> Glycerophosphoglycerol + H+ + Tetradecanoate (n-C14:0)  (cytosol)
   Genes: pldB [YPO3830]

117. Lysophospholipase L2 (2-acylglycerophosphoglycerol, n-C14:1)
   2-Acyl-sn-glycero-3-phosphoglycerol (n-C14:1) + H2O -> Glycerophosphoglycerol + H+ + Tetradecenoate (n-C14:1)  (cytosol)
   Genes: pldB [YPO3830]

118. Lysophospholipase L2 (2-acylglycerophosphoglycerol, n-C16:0)
   2-Acyl-sn-glycero-3-phosphoglycerol (n-C16:0) + H2O -> Glycerophosphoglycerol + H+ + Hexadecanoate (n-C16:0)  (cytosol)
   Genes: pldB [YPO3830]

119. Lysophospholipase L2 (2-acylglycerophosphoglycerol, n-C16:1)
   2-Acyl-sn-glycero-3-phosphoglycerol (n-C16:1) + H2O -> Glycerophosphoglycerol + H+ + Hexadecenoate (n-C16:1)  (cytosol)
   Genes: pldB [YPO3830]

120. Lysophospholipase L2 (2-acylglycerophosphoglycerol, n-C18:0)
   2-Acyl-sn-glycero-3-phosphoglycerol (n-C18:0) + H2O -> Glycerophosphoglycerol + H+ + Octadecanoate (n-C18:0)  (cytosol)
   Genes: pldB [YPO3830]

121. Lysophospholipase L2 (2-acylglycerophosphoglycerol, n-C18:1)
   2-Acyl-sn-glycero-3-phosphoglycerol (n-C18:1) + H2O -> Glycerophosphoglycerol + H+ + Octadecenoate (n-C18:1)  (cytosol)
   Genes: pldB [YPO3830]

122. Phosphatidate phosphatase (periplasmic, n-C12:0)
   H2O + 1,2-didodecanoyl-sn-glycerol 3-phosphate -> 1,2-Diacyl-sn-glycerol (didodecanoyl, n-C12:0) + Phosphate  (periplasm)
   Genes: pgpB [YPO2223]

123. Phosphatidate phosphatase (periplasmic, n-C14:0)
   H2O + 1,2-ditetradecanoyl-sn-glycerol 3-phosphate -> 1,2-Diacyl-sn-glycerol (ditetradecanoyl, n-C14:0) + Phosphate  (periplasm)
   Genes: pgpB [YPO2223]

124. Phosphatidate phosphatase (periplasmic, n-C14:1)
   H2O + 1,2-ditetradec-7-enoyl-sn-glycerol 3-phosphate -> 1,2-Diacyl-sn-glycerol (ditetradec-7-enoyl, n-C14:1) + Phosphate  (periplasm)
   Genes: pgpB [YPO2223]

125. Phosphatidate phosphatase (periplasmic, n-C16:0), EC 3.1.3.4
   H2O + 1,2-dihexadecanoyl-sn-glycerol 3-phosphate -> 1,2-Diacyl-sn-glycerol (dihexadecanoyl, n-C16:0) + Phosphate  (periplasm)
   Genes: pgpB [YPO2223]

126. Phosphatidate phosphatase (periplasmic, n-C16:1)
   H2O + 1,2-dihexadec-9-enoyl-sn-glycerol 3-phosphate -> 1,2-Diacyl-sn-glycerol (dihexadec-9-enoyl, n-C16:1) + Phosphate  (periplasm)
   Genes: pgpB [YPO2223]

127. Phosphatidate phosphatase (periplasmic, n-C18:0)
   H2O + 1,2-dioctadecanoyl-sn-glycerol 3-phosphate -> 1,2-Diacyl-sn-glycerol (dioctadecanoyl, n-C18:0) + Phosphate  (periplasm)
   Genes: pgpB [YPO2223]

128. Phosphatidate phosphatase (periplasmic, n-C18:1)
   H2O + 1,2-dioctadec-11-enoyl-sn-glycerol 3-phosphate -> 1,2-Diacyl-sn-glycerol (dioctadec-11-enoyl, n-C18:1) + Phosphate  (periplasm)
   Genes: pgpB [YPO2223]

129. Phospholipase A2 (phosphatidate, n-C14:1) (periplasm), EC 3.1.1.4
   H2O + 1,2-ditetradec-7-enoyl-sn-glycerol 3-phosphate -> 1-tetradec-7-enoyl-sn-glycerol 3-phosphate + H+ + Tetradecenoate (n-C14:1)  (periplasm)
   Genes: pldA [YPO3834]

130. Lysophospholipase L1 (2-acylglycerophosphotidate, n-C14:1) (periplasm), EC 3.1.1.5
   1-tetradec-7-enoyl-sn-glycerol 3-phosphate + H2O -> Glycerol 3-phosphate + H+ + Tetradecenoate (n-C14:1)  (periplasm)
   Genes: tesA [YPO3080]

131. Phospholipase A2 (phosphatidate, n-C16:0) (periplasm), EC 3.1.1.4
   H2O + 1,2-dihexadecanoyl-sn-glycerol 3-phosphate -> 1-hexadecanoyl-sn-glycerol 3-phosphate + H+ + Hexadecanoate (n-C16:0)  (periplasm)
   Genes: pldA [YPO3834]

132. Lysophospholipase L1 (2-acylglycerophosphotidate, n-C16:0) (periplasm), EC 3.1.1.5
   1-hexadecanoyl-sn-glycerol 3-phosphate + H2O -> Glycerol 3-phosphate + H+ + Hexadecanoate (n-C16:0)  (periplasm)
   Genes: tesA [YPO3080]

133. Phospholipase A2 (phosphatidate, n-C16:1) (periplasm)
   H2O + 1,2-dihexadec-9-enoyl-sn-glycerol 3-phosphate -> 1-hexadec-9-enoyl-sn-glycerol 3-phosphate + H+ + Hexadecenoate (n-C16:1)  (periplasm)
   Genes: pldA [YPO3834]

134. Lysophospholipase L1 (2-acylglycerophosphotidate, n-C16:1) (periplasm)
   1-hexadec-9-enoyl-sn-glycerol 3-phosphate + H2O -> Glycerol 3-phosphate + H+ + Hexadecenoate (n-C16:1)  (periplasm)
   Genes: tesA [YPO3080]

135. Phospholipase A2 (phosphatidate, n-C18:0) (periplasm), EC 3.1.1.4
   H2O + 1,2-dioctadecanoyl-sn-glycerol 3-phosphate -> 1-octadecanoyl-sn-glycerol 3-phosphate + H+ + Octadecanoate (n-C18:0)  (periplasm)
   Genes: pldA [YPO3834]

136. Lysophospholipase L1 (2-acylglycerophosphotidate, n-C18:0) (periplasm), EC 3.1.1.5
   1-octadecanoyl-sn-glycerol 3-phosphate + H2O -> Glycerol 3-phosphate + H+ + Octadecanoate (n-C18:0)  (periplasm)
   Genes: tesA [YPO3080]

137. Phospholipase A2 (phosphatidate, n-C18:1) (periplasm)
   H2O + 1,2-dioctadec-11-enoyl-sn-glycerol 3-phosphate -> 1-octadec-11-enoyl-sn-glycerol 3-phosphate + H+ + Octadecenoate (n-C18:1)  (periplasm)
   Genes: pldA [YPO3834]

138. Lysophospholipase L1 (2-acylglycerophosphotidate, n-C18:1) (periplasm)
   1-octadec-11-enoyl-sn-glycerol 3-phosphate + H2O -> Glycerol 3-phosphate + H+ + Octadecenoate (n-C18:1)  (periplasm)
   Genes: tesA [YPO3080]

139. Phospholipase A2 (phosphatidylethanolamine, n-C12:0) (periplasm)
   H2O + Phosphatidylethanolamine (didodecanoyl, n-C12:0) -> 1-Acyl-sn-glycero-3-phosphoethanolamine (n-C12:0) + Dodecanoate (n-C12:0) + H+  (periplasm)
   Genes: pldA [YPO3834]

140. Lysophospholipase L1 (2-acylglycerophosphoethanolamine, n-C12:0) (periplasm)
   1-Acyl-sn-glycero-3-phosphoethanolamine (n-C12:0) + H2O -> Dodecanoate (n-C12:0) + Sn-Glycero-3-phosphoethanolamine + H+  (periplasm)
   Genes: tesA [YPO3080]

141. Phospholipase A2 (phosphatidylethanolamine, n-C14:0) (periplasm)
   H2O + Phosphatidylethanolamine (ditetradecanoyl, n-C14:0) -> 1-Acyl-sn-glycero-3-phosphoethanolamine (n-C14:0) + H+ + Tetradecanoate (n-C14:0)  (periplasm)
   Genes: pldA [YPO3834]

142. Lysophospholipase L1 (2-acylglycerophosphoethanolamine, n-C14:0) (periplasm)
   1-Acyl-sn-glycero-3-phosphoethanolamine (n-C14:0) + H2O -> Sn-Glycero-3-phosphoethanolamine + H+ + Tetradecanoate (n-C14:0)  (periplasm)
   Genes: tesA [YPO3080]

143. Phospholipase A2 (phosphatidylethanolamine, n-C14:1) (periplasm)
   H2O + Phosphatidylethanolamine (ditetradec-7-enoyl, n-C14:1) -> 1-Acyl-sn-glycero-3-phosphoethanolamine (n-C14:1) + H+ + Tetradecenoate (n-C14:1)  (periplasm)
   Genes: pldA [YPO3834]

144. Lysophospholipase L1 (2-acylglycerophosphoethanolamine, n-C14:1) (periplasm)
   1-Acyl-sn-glycero-3-phosphoethanolamine (n-C14:1) + H2O -> Sn-Glycero-3-phosphoethanolamine + H+ + Tetradecenoate (n-C14:1)  (periplasm)
   Genes: tesA [YPO3080]

145. Phospholipase A2 (phosphatidylethanolamine, n-C16:0) (periplasm)
   H2O + Phosphatidylethanolamine (dihexadecanoyl, n-C16:0) -> 1-Acyl-sn-glycero-3-phosphoethanolamine (n-C16:0) + H+ + Hexadecanoate (n-C16:0)  (periplasm)
   Genes: pldA [YPO3834]

146. Lysophospholipase L1 (2-acylglycerophosphoethanolamine, n-C16:0) (periplasm)
   1-Acyl-sn-glycero-3-phosphoethanolamine (n-C16:0) + H2O -> Sn-Glycero-3-phosphoethanolamine + H+ + Hexadecanoate (n-C16:0)  (periplasm)
   Genes: tesA [YPO3080]

147. Phospholipase A2 (phosphatidylethanolamine, n-C16:1) (periplasm)
   H2O + Phosphatidylethanolamine (dihexadec-9enoyl, n-C16:1) -> 1-Acyl-sn-glycero-3-phosphoethanolamine (n-C16:1) + H+ + Hexadecenoate (n-C16:1)  (periplasm)
   Genes: pldA [YPO3834]

148. Lysophospholipase L1 (2-acylglycerophosphoethanolamine, n-C16:1) (periplasm)
   1-Acyl-sn-glycero-3-phosphoethanolamine (n-C16:1) + H2O -> Sn-Glycero-3-phosphoethanolamine + H+ + Hexadecenoate (n-C16:1)  (periplasm)
   Genes: tesA [YPO3080]

149. Phospholipase A2 (phosphatidylethanolamine, n-C18:0) (periplasm)
   H2O + Phosphatidylethanolamine (dioctadecanoyl, n-C18:0) -> 1-Acyl-sn-glycero-3-phosphoethanolamine (n-C18:0) + H+ + Octadecanoate (n-C18:0)  (periplasm)
   Genes: pldA [YPO3834]

150. Lysophospholipase L1 (2-acylglycerophosphoethanolamine, n-C18:0) (periplasm)
   1-Acyl-sn-glycero-3-phosphoethanolamine (n-C18:0) + H2O -> Sn-Glycero-3-phosphoethanolamine + H+ + Octadecanoate (n-C18:0)  (periplasm)
   Genes: tesA [YPO3080]

151. Phospholipase A2 (phosphatidylethanolamine, n-C18:1) (periplasm)
   H2O + Phosphatidylethanolamine (dioctadec-11-enoyl, n-C18:1) -> 1-Acyl-sn-glycero-3-phosphoethanolamine (n-C18:1) + H+ + Octadecenoate (n-C18:1)  (periplasm)
   Genes: pldA [YPO3834]

152. Lysophospholipase L1 (2-acylglycerophosphoethanolamine, n-C18:1) (periplasm)
   1-Acyl-sn-glycero-3-phosphoethanolamine (n-C18:1) + H2O -> Sn-Glycero-3-phosphoethanolamine + H+ + Octadecenoate (n-C18:1)  (periplasm)
   Genes: tesA [YPO3080]

153. Phosphatidylglycerol phosphate phosphatase (periplasm, n-C14:0), EC 3.1.3.27
   H2O + Phosphatidylglycerophosphate (didodecanoyl, n-C12:0) -> Phosphatidylglycerol (didodecanoyl, n-C12:0) + Phosphate  (periplasm)
   Genes: pgpB [YPO2223] or pgpA [YPO3179]

154. Cardiolipin synthase (periplasmic, n-C12:0)
   2 Phosphatidylglycerol (didodecanoyl, n-C12:0) <-> Cardiolipin (tetradodecanoyl, n-C12:0) + Glycerol  (periplasm)
   Genes: cls [YPO2188]

155. Cardiolipin synthase (periplasmic, n-C14:0)
   2 Phosphatidylglycerol (ditetradecanoyl, n-C14:0) <-> Cardiolipin (tetratetradecanoyl, n-C14:0) + Glycerol  (periplasm)
   Genes: cls [YPO2188]

156. Cardiolipin synthase (periplasmic, n-C14:1)
   2 Phosphatidylglycerol (ditetradec-7-enoyl, n-C14:1) <-> Cardiolipin (tetratetradec-7-enoyl, n-C14:1) + Glycerol  (periplasm)
   Genes: cls [YPO2188]

157. Cardiolipin synthase (periplasmic, n-C16:0)
   2 Phosphatidylglycerol (dihexadecanoyl, n-C16:0) <-> Cardiolipin (tetrahexadecanoyl, n-C16:0) + Glycerol  (periplasm)
   Genes: cls [YPO2188]

158. Cardiolipin synthase (periplasmic, n-C16:1)
   2 Phosphatidylglycerol (dihexadec-9-enoyl, n-C16:1) <-> Cardiolipin (tetrahexadec-9-enoyl, n-C16:1) + Glycerol  (periplasm)
   Genes: cls [YPO2188]

159. Cardiolipin synthase (periplasmic, n-C18:0)
   2 Phosphatidylglycerol (dioctadecanoyl, n-C18:0) <-> Cardiolipin (tetraoctadecanoyl, n-C18:0) + Glycerol  (periplasm)
   Genes: cls [YPO2188]

160. Cardiolipin synthase (periplasmic, n-C18:1)
   2 Phosphatidylglycerol (dioctadec-11-enoyl, n-C18:1) <-> Cardiolipin (tetraoctadec-11-enoyl, n-C18:1) + Glycerol  (periplasm)
   Genes: cls [YPO2188]

161. Phospholipase A2 (phosphatidylglycerol, n-C12:0) (periplasm)
   H2O + Phosphatidylglycerol (didodecanoyl, n-C12:0) -> 1-Acyl-sn-glycero-3-phosphoglycerol (n-C12:0) + Dodecanoate (n-C12:0) + H+  (periplasm)
   Genes: pldA [YPO3834]

162. Lysophospholipase L1 (2-acylglycerophosphoglycerol, n-C12:0) (periplasm)
   1-Acyl-sn-glycero-3-phosphoglycerol (n-C12:0) + H2O -> Dodecanoate (n-C12:0) + Glycerophosphoglycerol + H+  (periplasm)
   Genes: tesA [YPO3080]

163. Phospholipase A1 (phosphatidylglycerol, n-C12:0) (periplasm)
   H2O + Phosphatidylglycerol (didodecanoyl, n-C12:0) -> 2-Acyl-sn-glycero-3-phosphoglycerol (n-C12:0) + Dodecanoate (n-C12:0) + H+  (periplasm)
   Genes: pldA [YPO3834]

164. Phosphatidylglycerol phosphate phosphatase (periplasm, n-C14:0)
   H2O + Phosphatidylglycerophosphate (ditetradecanoyl, n-C14:0) -> Phosphatidylglycerol (ditetradecanoyl, n-C14:0) + Phosphate  (periplasm)
   Genes: pgpB [YPO2223] or pgpA [YPO3179]

165. Phospholipase A2 (phosphatidylglycerol, n-C14:0) (periplasm)
   H2O + Phosphatidylglycerol (ditetradecanoyl, n-C14:0) -> 1-Acyl-sn-glycero-3-phosphoglycerol (n-C14:0) + H+ + Tetradecanoate (n-C14:0)  (periplasm)
   Genes: pldA [YPO3834]

166. Lysophospholipase L1 (2-acylglycerophosphoglycerol, n-C14:0) (periplasm)
   1-Acyl-sn-glycero-3-phosphoglycerol (n-C14:0) + H2O -> Glycerophosphoglycerol + H+ + Tetradecanoate (n-C14:0)  (periplasm)
   Genes: tesA [YPO3080]

167. Phospholipase A1 (phosphatidylglycerol, n-C14:0) (periplasm)
   H2O + Phosphatidylglycerol (ditetradecanoyl, n-C14:0) -> 2-Acyl-sn-glycero-3-phosphoglycerol (n-C14:0) + H+ + Tetradecanoate (n-C14:0)  (periplasm)
   Genes: pldA [YPO3834]

168. Phosphatidylglycerol phosphate phosphatase (periplasm, n-C14:1)
   H2O + Phosphatidylglycerophosphate (ditetradec-7-enoyl, n-C14:1) -> Phosphatidylglycerol (ditetradec-7-enoyl, n-C14:1) + Phosphate  (periplasm)
   Genes: pgpA [YPO3179] or pgpB [YPO2223]

169. Phospholipase A2 (phosphatidylglycerol, n-C14:1) (periplasm)
   H2O + Phosphatidylglycerol (ditetradec-7-enoyl, n-C14:1) -> 1-Acyl-sn-glycero-3-phosphoglycerol (n-C14:1) + H+ + Tetradecenoate (n-C14:1)  (periplasm)
   Genes: pldA [YPO3834]

170. Lysophospholipase L1 (2-acylglycerophosphoglycerol, n-C14:1) (periplasm)
   1-Acyl-sn-glycero-3-phosphoglycerol (n-C14:1) + H2O -> Glycerophosphoglycerol + H+ + Tetradecenoate (n-C14:1)  (periplasm)
   Genes: tesA [YPO3080]

171. Phospholipase A1 (phosphatidylglycerol, n-C14:1) (periplasm)
   H2O + Phosphatidylglycerol (ditetradec-7-enoyl, n-C14:1) -> 2-Acyl-sn-glycero-3-phosphoglycerol (n-C14:1) + H+ + Tetradecenoate (n-C14:1)  (periplasm)
   Genes: pldA [YPO3834]

172. Phosphatidylglycerol phosphate phosphatase (periplasm, n-C16:0), EC 3.1.3.27
   H2O + Phosphatidylglycerophosphate (dihexadecanoyl, n-C16:0) -> Phosphatidylglycerol (dihexadecanoyl, n-C16:0) + Phosphate  (periplasm)
   Genes: pgpA [YPO3179] or pgpB [YPO2223]

173. Phospholipase A2 (phosphatidylglycerol, n-C16:0) (periplasm)
   H2O + Phosphatidylglycerol (dihexadecanoyl, n-C16:0) -> 1-Acyl-sn-glycero-3-phosphoglycerol (n-C16:0) + H+ + Hexadecanoate (n-C16:0)  (periplasm)
   Genes: pldA [YPO3834]

174. Lysophospholipase L1 (2-acylglycerophosphoglycerol, n-C16:0) (periplasm)
   1-Acyl-sn-glycero-3-phosphoglycerol (n-C16:0) + H2O -> Glycerophosphoglycerol + H+ + Hexadecanoate (n-C16:0)  (periplasm)
   Genes: tesA [YPO3080]

175. Phospholipase A1 (phosphatidylglycerol, n-C16:0) (periplasm)
   H2O + Phosphatidylglycerol (dihexadecanoyl, n-C16:0) -> 2-Acyl-sn-glycero-3-phosphoglycerol (n-C16:0) + H+ + Hexadecanoate (n-C16:0)  (periplasm)
   Genes: pldA [YPO3834]

176. Phosphatidylglycerol phosphate phosphatase (periplasm, n-C16:1), EC 3.1.3.27
   H2O + Phosphatidylglycerophosphate (dihexadec-9-enoyl, n-C16:1) -> Phosphatidylglycerol (dihexadec-9-enoyl, n-C16:1) + Phosphate  (periplasm)
   Genes: pgpB [YPO2223] or pgpA [YPO3179]

177. Phospholipase A2 (phosphatidylglycerol, n-C16:1) (periplasm)
   H2O + Phosphatidylglycerol (dihexadec-9-enoyl, n-C16:1) -> 1-Acyl-sn-glycero-3-phosphoglycerol (n-C16:1) + H+ + Hexadecenoate (n-C16:1)  (periplasm)
   Genes: pldA [YPO3834]

178. Lysophospholipase L1 (2-acylglycerophosphoglycerol, n-C16:1) (periplasm)
   1-Acyl-sn-glycero-3-phosphoglycerol (n-C16:1) + H2O -> Glycerophosphoglycerol + H+ + Hexadecenoate (n-C16:1)  (periplasm)
   Genes: tesA [YPO3080]

179. Phospholipase A1 (phosphatidylglycerol, n-C16:1) (periplasm)
   H2O + Phosphatidylglycerol (dihexadec-9-enoyl, n-C16:1) -> 2-Acyl-sn-glycero-3-phosphoglycerol (n-C16:1) + H+ + Hexadecenoate (n-C16:1)  (periplasm)
   Genes: pldA [YPO3834]

180. Phosphatidylglycerol phosphate phosphatase (periplasm, n-C18:0), EC 3.1.3.27
   H2O + Phosphatidylglycerophosphate (dioctadecanoyl, n-C18:0) -> Phosphatidylglycerol (dioctadecanoyl, n-C18:0) + Phosphate  (periplasm)
   Genes: pgpB [YPO2223] or pgpA [YPO3179]

181. Phospholipase A2 (phosphatidylglycerol, n-C18:0) (periplasm)
   H2O + Phosphatidylglycerol (dioctadecanoyl, n-C18:0) -> 1-Acyl-sn-glycero-3-phosphoglycerol (n-C18:0) + H+ + Octadecanoate (n-C18:0)  (periplasm)
   Genes: pldA [YPO3834]

182. Lysophospholipase L1 (2-acylglycerophosphoglycerol, n-C18:0) (periplasm)
   1-Acyl-sn-glycero-3-phosphoglycerol (n-C18:0) + H2O -> Glycerophosphoglycerol + H+ + Octadecanoate (n-C18:0)  (periplasm)
   Genes: tesA [YPO3080]

183. Phospholipase A1 (phosphatidylglycerol, n-C18:0) (periplasm)
   H2O + Phosphatidylglycerol (dioctadecanoyl, n-C18:0) -> 2-Acyl-sn-glycero-3-phosphoglycerol (n-C18:0) + H+ + Octadecanoate (n-C18:0)  (periplasm)
   Genes: pldA [YPO3834]

184. Phosphatidylglycerol phosphate phosphatase (periplasm, n-C18:1), EC 3.1.3.27
   H2O + Phosphatidylglycerophosphate (dioctadec-11-enoyl, n-C18:1) -> Phosphatidylglycerol (dioctadec-11-enoyl, n-C18:1) + Phosphate  (periplasm)
   Genes: pgpA [YPO3179] or pgpB [YPO2223]

185. Phospholipase A2 (phosphatidylglycerol, n-C18:1) (periplasm)
   H2O + Phosphatidylglycerol (dioctadec-11-enoyl, n-C18:1) -> 1-Acyl-sn-glycero-3-phosphoglycerol (n-C18:1) + H+ + Octadecenoate (n-C18:1)  (periplasm)
   Genes: pldA [YPO3834]

186. Lysophospholipase L1 (2-acylglycerophosphoglycerol, n-C18:1) (periplasm)
   1-Acyl-sn-glycero-3-phosphoglycerol (n-C18:1) + H2O -> Glycerophosphoglycerol + H+ + Octadecenoate (n-C18:1)  (periplasm)
   Genes: tesA [YPO3080]

187. Phospholipase A1 (phosphatidylglycerol, n-C18:1) (periplasm)
   H2O + Phosphatidylglycerol (dioctadec-11-enoyl, n-C18:1) -> 2-Acyl-sn-glycero-3-phosphoglycerol (n-C18:1) + H+ + Octadecenoate (n-C18:1)  (periplasm)
   Genes: pldA [YPO3834]

188. Phospholipase A1 (phosphatidate, n-C12:0) (periplasm), EC 3.1.1.32
   H2O + 1,2-didodecanoyl-sn-glycerol 3-phosphate -> 2-dodecanoyl-sn-glycerol 3-phosphate + Dodecanoate (n-C12:0)  (periplasm)
   Genes: pldA [YPO3834]

189. Phospholipase A1 (phosphatidate, n-C14:0) (periplasm), EC 3.1.1.32
   H2O + 1,2-ditetradecanoyl-sn-glycerol 3-phosphate -> 2-tetradecanoyl-sn-glycerol 3-phosphate + Tetradecanoate (n-C14:0)  (periplasm)
   Genes: pldA [YPO3834]

190. Phospholipase A1 (phosphatidate, n-C14:1) (periplasm), EC 3.1.1.32
   H2O + 1,2-ditetradec-7-enoyl-sn-glycerol 3-phosphate -> 2-tetradec-7-enoyl-sn-glycerol 3-phosphate + Tetradecenoate (n-C14:1)  (periplasm)
   Genes: pldA [YPO3834]

191. Phospholipase A1 (phosphatidate, n-C16:0) (periplasm), EC 3.1.1.32
   H2O + 1,2-dihexadecanoyl-sn-glycerol 3-phosphate -> 2-hexadecanoyl-sn-glycerol 3-phosphate + Hexadecanoate (n-C16:0)  (periplasm)
   Genes: pldA [YPO3834]

192. Phospholipase A1 (phosphatidate, n-C16:1) (periplasm)
   H2O + 1,2-dihexadec-9-enoyl-sn-glycerol 3-phosphate -> 2-hexadec-9-enoyl-sn-glycerol 3-phosphate + Hexadecenoate (n-C16:1)  (periplasm)
   Genes: pldA [YPO3834]

193. Phospholipase A1 (phosphatidate, n-C18:0) (periplasm), EC 3.1.1.32
   H2O + 1,2-dioctadecanoyl-sn-glycerol 3-phosphate -> 2-octadecanoyl-sn-glycerol 3-phosphate + Octadecanoate (n-C18:0)  (periplasm)
   Genes: pldA [YPO3834]

194. Phospholipase A1 (phosphatidate, n-C18:1) (periplasm)
   H2O + 1,2-dioctadec-11-enoyl-sn-glycerol 3-phosphate -> 2-octadec-11-enoyl-sn-glycerol 3-phosphate + Octadecenoate (n-C18:1)  (periplasm)
   Genes: pldA [YPO3834]

195. Phospholipase A1 (phosphatidylethanolamine, n-C12:0) (periplasm)
   H2O + Phosphatidylethanolamine (didodecanoyl, n-C12:0) -> 2-Acyl-sn-glycero-3-phosphoethanolamine (n-C12:0) + Dodecanoate (n-C12:0) + H+  (periplasm)
   Genes: pldA [YPO3834]

196. Phospholipase A1 (phosphatidylethanolamine, n-C14:0) (periplasm)
   H2O + Phosphatidylethanolamine (ditetradecanoyl, n-C14:0) -> 2-Acyl-sn-glycero-3-phosphoethanolamine (n-C14:0) + H+ + Tetradecanoate (n-C14:0)  (periplasm)
   Genes: pldA [YPO3834]

197. Phospholipase A1 (phosphatidylethanolamine, n-C14:1) (periplasm)
   H2O + Phosphatidylethanolamine (ditetradec-7-enoyl, n-C14:1) -> 2-Acyl-sn-glycero-3-phosphoethanolamine (n-C14:1) + H+ + Tetradecenoate (n-C14:1)  (periplasm)
   Genes: pldA [YPO3834]

198. Phospholipase A1 (phosphatidylethanolamine, n-C16:0) (periplasm), EC 3.1.1.32
   H2O + Phosphatidylethanolamine (dihexadecanoyl, n-C16:0) -> 2-Acyl-sn-glycero-3-phosphoethanolamine (n-C16:0) + H+ + Hexadecanoate (n-C16:0)  (periplasm)
   Genes: pldA [YPO3834]

199. Phospholipase A1 (phosphatidylethanolamine, n-C16:1) (periplasm)
   H2O + Phosphatidylethanolamine (dihexadec-9enoyl, n-C16:1) -> 2-Acyl-sn-glycero-3-phosphoethanolamine (n-C16:1) + H+ + Hexadecenoate (n-C16:1)  (periplasm)
   Genes: pldA [YPO3834]

200. Phospholipase A1 (phosphatidylethanolamine, n-C18:0) (periplasm), EC 3.1.1.32
   H2O + Phosphatidylethanolamine (dioctadecanoyl, n-C18:0) -> 2-Acyl-sn-glycero-3-phosphoethanolamine (n-C18:0) + H+ + Octadecanoate (n-C18:0)  (periplasm)
   Genes: pldA [YPO3834]

201. Phospholipase A1 (phosphatidylethanolamine, n-C18:1) (periplasm)
   H2O + Phosphatidylethanolamine (dioctadec-11-enoyl, n-C18:1) -> 2-Acyl-sn-glycero-3-phosphoethanolamine (n-C18:1) + H+ + Octadecenoate (n-C18:1)  (periplasm)
   Genes: pldA [YPO3834]

202. Phospholipase A2 (phosphatidate, n-C12:0) (periplasm), EC 3.1.1.4
   H2O + 1,2-didodecanoyl-sn-glycerol 3-phosphate -> 1-dodecanoyl-sn-glycerol 3-phosphate + Dodecanoate (n-C12:0) + H+  (periplasm)
   Genes: pldA [YPO3834]

203. Lysophospholipase L1 (2-acylglycerophosphotidate, n-C12:0) (periplasm), EC 3.1.1.5
   1-dodecanoyl-sn-glycerol 3-phosphate + H2O -> Dodecanoate (n-C12:0) + Glycerol 3-phosphate + H+  (periplasm)
   Genes: tesA [YPO3080]

204. Phospholipase A2 (phosphatidate, n-C14:0) (periplasm), EC 3.1.1.4
   H2O + 1,2-ditetradecanoyl-sn-glycerol 3-phosphate -> 1-tetradecanoyl-sn-glycerol 3-phosphate + H+ + Tetradecanoate (n-C14:0)  (periplasm)
   Genes: pldA [YPO3834]

205. Lysophospholipase L1 (2-acylglycerophosphotidate, n-C14:0) (periplasm), EC 3.1.1.5
   1-tetradecanoyl-sn-glycerol 3-phosphate + H2O -> Glycerol 3-phosphate + H+ + Tetradecanoate (n-C14:0)  (periplasm)
   Genes: tesA [YPO3080]

Subsystem: Glycerophospholipid Metabolism